4-(ethylcarboxyl)-2'-(hydroxyiminomethyl)-1,1'-(phenylene-1,3-diyl)-bispyridinium
Rattus norvegicus, Comparative Toxicogenomics Database, MeSH C000604114

Interactions in context:
- 4-(ethylcarboxyl)-2'-(hydroxyiminomethyl)-1,1'-(phenylene-1,3-diyl)-bispyridinium inhibits the reaction [Sarin results in decreased activity of ACHE protein] (PMID 25894563)

Effects on cell and tissue processes:
- 4-(ethylcarboxyl)-2'-(hydroxyiminomethyl)-1,1'-(phenylene-1,3-diyl)-bispyridinium inhibits the reaction [Sarin results in decreased acetylcholinesterase activity], in Blood, Diaphragm, Brain (PMID 25894563)
